Reaction: a carboxy-adenylated [small subunit of molybdopterin synthase] + an S-sulfanyl-[L-cysteine desulfurase] = a thiocarboxylated [small subunit of molybdopterin synthase] + an [L-cysteine desulfurase] + AMP
Not balanced or not checked.
Compounds:
- a carboxy-adenylated [small subunit of molybdopterin synthase] (MNXM10882; metacycM:Carboxyadenylated-MPT-synthases), C14H18N7O9P*, charge -1, SMILES [*]NCC(=O)NCC(=O)OP(=O)([O-])OC[C@H]1O[C@@H](N2C=NC3=C(N)N=CN=C32)[C@H](O)[C@@H]1O
- an S-sulfanyl-[L-cysteine desulfurase] (MNXM7635; metacycM:Persulfurated-L-cysteine-desulfurases), C3H5NOS2*2, charge 0, SMILES [*]N[C@@H](CSS)C([*])=O
- a thiocarboxylated [small subunit of molybdopterin synthase] (MNXM13032; metacycM:Thiocarboxylated-MPT-synthases), C4H7N2O2S*, charge 0, SMILES [*]NCC(=O)NCC(=O)S
- an [L-cysteine desulfurase] (MNXM6308; metacycM:L-Cysteine-Desulfurases), C3H5NOS*2, charge 0, SMILES [*]N[C@@H](CS)C([*])=O
- AMP (MNXM728294; chebi:456215), C10H12N5O7P, charge -2, SMILES NC1=NC=NC2=C1N=CN2[C@@H]1O[C@H](COP(=O)([O-])[O-])[C@@H](O)[C@H]1O

The same reaction in each source database:
- ModelSEED: Carboxyadenylated-MPT-synthases + Persulfurated-L-cysteine-desulfurases = AMP + L-Cysteine-Desulfurases + Thiocarboxylated-MPT-synthases

Names: adenylyltransferase and sulfurtransferase MOCS3; Cnx5 (gene name); RXN-12473.c; molybdopterin synthase sulfurtransferase; molybdopterin synthase sulfurylase; persulfurated L-cysteine desulfurase:[molybdopterin-synthase sulfur-carrier protein]-Gly-Gly sulfurtransferase
EC numbers: 2.8.1.11 (molybdopterin synthase sulfurtransferase)
Source identifiers: ModelSEED rxn22934
MetaNetX MNXR176431
